# kelch domain-containing protein 4
KEGG ortholog K25780
Symbol: KHDC4, BLOM7

Functional classification:
* KEGG Orthology (KO) > Brite Hierarchies > Protein families: genetic information processing > Spliceosome
* Spliceosome > Complex B > Other components > Prp19-related factors

Genes in model organisms:
* Homo sapiens (human): KHDC4
* Mus musculus (house mouse): Khdc4
* Arabidopsis thaliana (thale cress): RIK
* Rattus norvegicus (rat): Khdc4
* Danio rerio (zebrafish): khdc4
* Oryza sativa japonica (Japanese rice): 4332050

References:
* Grillari J et al. Blom7alpha is a novel heterogeneous nuclear ribonucleoprotein K homology domain protein involved in pre-mRNA splicing that interacts with SNEVPrp19-Pso4. J Biol Chem 284:29193-204 (2009) doi:10.1074/jbc.M109.036632
